MNXR181513: alcohol dehydrogenase [NAD(P)+]

Reaction: NADH (MNXM10) + (S)-(-)-citronellal (MNXM6560) = (4R)-ipsdienol (MNXM30116) + NAD(+) (MNXM8)
Not balanced or not checked.
Compounds:
- NADH (MNXM10; chebi:57945), C21H27N7O14P2, charge -2, SMILES NC(=O)C1=CN([C@@H]2O[C@H](COP(=O)([O-])OP(=O)([O-])OC[C@H]3O[C@@H](N4C=NC5=C4N=CN=C5N)[C@H](O)[C@@H]3O)[C@@H](O)[C@H]2O)C=CC1
- (S)-(-)-citronellal (MNXM6560; chebi:368), C10H18O, charge 0, SMILES CC(C)=CCC[C@H](C)CC=O
- (4R)-ipsdienol (MNXM30116; chebi:84970), C10H16O, charge 0, SMILES C=CC(=C)C[C@@H](O)C=C(C)C
- NAD(+) (MNXM8; chebi:57540), C21H26N7O14P2, charge -1, SMILES NC(=O)C1=CC=C[N+]([C@@H]2O[C@H](COP(=O)([O-])OP(=O)([O-])OC[C@H]3O[C@@H](N4C=NC5=C4N=CN=C5N)[C@H](O)[C@@H]3O)[C@@H](O)[C@H]2O)=C1
EC numbers: 1.1.1.71 (alcohol dehydrogenase [NAD(P)(+)])

The same reaction in each source database:
- ModelSEED rxn36187 (alcohol dehydrogenase [NAD(P)+]; ALCOHOL-DEHYDROGENASE-NADP+-RXN.c.metaexp.CPD-7986_CPD-8835_NAD_NADH; alcohol dehydrogenase [NAD(P)]; alcohol:NAD(P)+ oxidoreductase; aldehyde reductase (NADPH/NADH); retinal reductase): NAD + 3 H+ + (+)-ipsdienol = NADH + (S)-(-)-Citronellal
